Organism: Mus musculus
Source: PhosphoSitePlus regulatory sites

Modified sites with a known effect (1):
- K113 acetylation: KDQYFLDkKMVTKND | domain SMC_N | process: cell cycle regulation | PMID 21139566

Protein: Smc3 (structural maintenance of chromosomes 3)
Protein type: Cell cycle regulation; DNA repair, damage
UniProt: Q9CW03
